Pathway figure: Alpha-synuclein modulates retinal iron homeostasis by facilitating the uptake of transferrin-bound iron: Implications for visual manifestations of Parkinson’s disease
Paper: Alpha-synuclein modulates retinal iron homeostasis by facilitating the uptake of transferrin-bound iron: Implications for visual manifestations of Parkinson’s disease. Shounak Baksi, et al. Free Radic Biol Med. ;97:292-306. PMC4996775, Figure 9
Text mining of the figure suggests these Homo sapiens genes: TF, RPE, HP

Caption: Left panel (blue), based on published results (1) The BL domain of polarized RPE cells abuts the Bruch’s membrane that separates the RPE cell monolayer from fenestrated choroidal capillaries. Iron released from plasma Tf is captured by locally synthesized Tf [] and endocytosed by the Tf/TfR pathway through clathrin-coated pits. (2) Tf-bound iron is released in acidic sorting endosomes and transported to cytosolic ferritin across DMT1. Vesicles containing iron depleted Tf/TfR complex are recycled back to the respective plasma membrane domain. This constitutes the fast recycling pathway, and α-syn facilitates different steps of vesicular trafficking by interacting with clathrin, SNARES, and the Rab family of proteins [, , ]. (3) Some vesicles are transported to CREs that are accessible to AP and BL recycling vesicles. Iron depleted Tf/TfR complex is recycled to the AP or BL plasma membrane domain from this pool by the slow recycling pathway [, , ]. (4) Tf binds ferric iron, and the Tf/TfR complex starts another cycle of endocytosis and recycling []). Note: The fast and slow recycling pathways are not restricted to a specific plasma membrane domain; such a depiction in this figure is only for the sake of clarity.Right panel (white), hypothetical model based on our data. Absence or knock-down of α-syn or the presence of mutant α-syn-A53T impairs several steps in the trafficking of Tf/TfR pathway, resulting in the accumulation of Tf/TfR complex in CREs and/or MVBs. This interferes with the release of iron from Tf and recycling of the Tf/TfR complex back to the plasma membrane. Consequently, levels of total iron, ferritin, and TfR fall significantly, creating a phenotype of iron deficiency.RPE: retinal pigment epithelium, AP: apical, BL: basolateral, TJ: tight junction, Tf: transferrin, TfR: transferrin receptor, Ft: ferritin, SE: sorting endosome, CRE: common recycling endosome, TGN: trans-Golgi network, Lys: lysosome, MVB: multi-vesicular bodies, Fpn: ferroportin, Hp: hephaestin, Cp: ceruloplasmin, α-syn: alpha-synuclein, BM: Bruch’s membrane, DMT1: divalent metal transporter 1.
